# mprA regulon

Organism: Escherichia coli K-12 MG1655
Source: CoryneRegNet 7

Repressed targets (6):
- nmpC (b0553), pseudo: site GCCAATTTATATTAACGGCTG, experimental (RegulonDB)
Operon starting at b2684
  - emrB (b2686), multidrug efflux pump membrane subunit EmrB: experimental (RegulonDB)
  - emrA (b2685), multidrug efflux pump membrane fusion protein EmrA: experimental (RegulonDB)
  - mprA (b2684), DNA-binding transcriptional regulator MprA: site CTGTCGTTACTATATCGGCTG, experimental (RegulonDB)
Operon starting at b0463
  - acrA (b0463), multidrug efflux pump membrane fusion lipoprotein AcrA: site TATGGTACATACATTCACAAA, experimental (RegulonDB)
  - acrB (b0462), multidrug efflux pump RND permease AcrB: experimental (RegulonDB)

Regulator gene: b2684, DNA-binding transcriptional regulator MprA
